Curated chemical-gene interactions, Comparative Toxicogenomics Database
Organism: Mus musculus

The compound results in increased expression of mRNA:
- Rhob (PMID 23732113)

Interactions in context:
- the compound results in increased activity of and results in decreased expression of RHOA protein (PMID 23732113)
- 5-(4-ethylbenzylidene)-2-thioxothiazolidin-4-one inhibits the reaction [the compound results in increased expression of RHOB mRNA] (PMID 23732113)
- 5-(4-ethylbenzylidene)-2-thioxothiazolidin-4-one inhibits the reaction [the compound results in increased expression of RHOB protein] (PMID 23732113)
- Cycloheximide inhibits the reaction [the compound results in increased expression of RHOB protein] (PMID 23732113)
- the compound results in increased expression of and results in increased activity of RHOB protein (PMID 23732113)
- Dactinomycin inhibits the reaction [the compound results in increased expression of RHOB mRNA] (PMID 23732113)
- Dactinomycin inhibits the reaction [the compound results in increased expression of RHOB protein] (PMID 23732113)
- NSC 23766 inhibits the reaction [the compound results in increased expression of RHOB mRNA] (PMID 23732113)

Effects on cell and tissue processes:
- the compound results in decreased cytokinesis, in 3T3 Cells (PMID 23732113)
- the compound results in increased lamellipodium assembly, in 3T3 Cells (PMID 23732113)

Compound: cytotoxic necrotizing factor type 1 (MeSH C060296)
